Left side:
- N-(octadecanoyl)-sphing-4-enine-1-phosphocholine [N-stearoylsphingosine-1-phosphocholine]: CHEBI:83358; formula C41H83N2O6P, charge 0; SMILES CCCCCCCCCCCCC/C=C/[C@@H](O)[C@H](COP(=O)([O-])OCC[N+](C)(C)C)NC(=O)CCCCCCCCCCCCCCCCC
- H2O [water]: CHEBI:15377; formula H2O, charge 0; SMILES O
Right side:
- N-octadecanoylsphing-4-enine [N-octadecanoylsphingosine]: CHEBI:72961; formula C36H71NO3, charge 0; SMILES CCCCCCCCCCCCC/C=C/[C@@H](O)[C@H](CO)NC(=O)CCCCCCCCCCCCCCCCC
- phosphocholine [choline phosphate(1−)]: CHEBI:295975; formula C5H13NO4P, charge -1; SMILES C[N+](C)(C)CCOP(=O)([O-])[O-]
- H(+) [hydron]: CHEBI:15378; formula H, charge 1; SMILES [H+]
Reaction SMILES (left to right): CCCCCCCCCCCCC/C=C/[C@@H](O)[C@H](COP(=O)([O-])OCC[N+](C)(C)C)NC(=O)CCCCCCCCCCCCCCCCC.[H]O[H]>>CCCCCCCCCCCCC/C=C/[C@@H](O)[C@H](CO)NC(=O)CCCCCCCCCCCCCCCCC.C[N+](C)(C)CCOP(=O)([O-])[O-].[H+]
Status: approved, chemically balanced.

Enzymes curated in Swiss-Prot (3 proteins, 3 organisms):
- Homo sapiens (Human): SMPD1, Sphingomyelin phosphodiesterase (P17405; physiological direction left-to-right; experimental; PMID:25339683)
- Bos taurus (Bovine): SMPD1, Sphingomyelin phosphodiesterase (Q0VD19; physiological direction left-to-right; by similarity)
- Mus musculus (Mouse): Smpd1, Sphingomyelin phosphodiesterase (Q04519; physiological direction left-to-right; by similarity)

Literature: PMID:25339683

These participants make up RHEA:54284: N-(octadecanoyl)-sphing-4-enine-1-phosphocholine + H2O = N-octadecanoylsphing-4-enine + phosphocholine + H(+)
Gene Ontology function: GO:0004767 sphingomyelin phosphodiesterase activity
Specific form of: a sphingomyelin + H2O = phosphocholine + an N-acylsphing-4-enine + H(+) (RHEA:19253)
